Reaction: L-valine (MNXM199) [side 1] + Na(+) (MNXM27) [side 1] + chloride (MNXM735978) [side 1] = L-valine (MNXM199) [side 2] + Na(+) (MNXM27) [side 2] + chloride (MNXM735978) [side 2]
Mass and charge balanced. Transport between compartments.

The same reaction in each source database:
- BiGG: Chloride [cytosol] + Sodium [cytosol] + L-Valine [cytosol] = Chloride [extracellular] + Sodium [extracellular] + L-Valine [extracellular]
- VMH: Sodium [extracellular] + Chloride [extracellular] + L-valine [extracellular] => Sodium [cytosol] + Chloride [cytosol] + L-valine [cytosol]

Names: Valine Transport by B0At3

Source identifiers: BiGG VALB0AT3tc, VMH VALB0AT3tc
MetaNetX MNXR163242
